S(8)-glutaryldihydrolipoamide (Homo sapiens): relations recorded in Recon X
Pathway Commons derived these pairs by rule from the database's reactions. Any PMIDs belong to those reactions, and may not test the pair.

S(8)-glutaryldihydrolipoamide is produced from 2-oxoadipate(2-) [PMID 10676873]; lipoamide [PMID 10676873].
S(8)-glutaryldihydrolipoamide is used to produce dihydrolipoamide [PMID 9620315]; glutaryl-CoA(5-) [PMID 9620315].
S(8)-glutaryldihydrolipoamide reacts with coenzyme A(4-) [PMID 9620315].